PMID:27783602 mouse
GO-CAM causal activity model. Organism: Mus musculus.

Activities:
1. activity of Meg3 [PMID 27783602]
   occurs in: nucleus [PMID 27783602]
2. activity of Snhg17 [PMID 27783602]
   occurs in: nucleus [PMID 27783602]
3. activity of Snhg3 [PMID 27783602]
   occurs in: nucleus [PMID 27783602]
4. activity of Platr11 [PMID 27783602]
   occurs in: nucleus [PMID 27783602]
5. activity of Snhg17 [PMID 27783602]
   part of: gene expression (occurs in embryonic stem cell; input Snhg11) [PMID 27783602]

Gene products: Meg3, Platr11, Snhg11, Snhg17, Snhg3